Nalpha-acyl-L-glutamine aminoacylase
KEGG ortholog K23726
Symbol: agaA
EC: 3.5.1.133

Functional classification
  KEGG Orthology (KO) > Not Included in Pathway or Brite > Unclassified: metabolism > Enzymes with EC numbers
  Enzymes > 3. Hydrolases > 3.5  Acting on carbon-nitrogen bonds, other than peptide bonds > 3.5.1  In linear amides > 3.5.1.133  Nalpha-acyl-L-glutamine aminoacylase

Cross-references
  COG: COG1473

References
  Natsch A et al. A specific bacterial aminoacylase cleaves odorant precursors secreted in the human axilla. J Biol Chem 278:5718-27 (2003) doi:10.1074/jbc.M210142200
